Pathway figure: A major isoform of mitochondrial trans-2-enoyl-CoA reductase is dispensable for wax ester production in Euglena gracilis under anaerobic conditions
Paper: A major isoform of mitochondrial trans-2-enoyl-CoA reductase is dispensable for wax ester production in Euglena gracilis under anaerobic conditions. Takuya Tomiyama, et al. PLoS One. 2019;14(1):e0210755. PMC6334954, Fig 1
Possible Homo sapiens genes, matched automatically to the figure's text: C2, NT5C2

Caption: Following glycolysis in the cytosol, fatty acids are synthesized by the reverse reaction of β-oxidation as highlighted in the right side of the figure. trans-Enoyl-CoA reductase plays a key role in the fatty acid synthesis, rather than acyl-CoA dehydrogenase.
